Organism: Granulibacter bethesdensis CGDNIH1
EC: 2.7.7.60, 4.6.1.12
Specific function: Bifunctional enzyme that catalyzes the formation of 4-diphosphocytidyl-2-C-methyl-D-erythritol from CTP and 2-C-methyl-D-erythritol 4-phosphate (MEP) (IspD), and catalyzes the conversion of 4-diphosphocytidyl-2-C-methyl-D-erythritol 2-phosphate (CDP-ME2P) to 2-C-methyl-D-erythritol 2,4-cyclodiphosphate (ME-CPP) with a corresponding release of cytidine 5-monophosphate (CMP) (IspF).
Domains: IspD (PF01128), YgbB (PF02542)

Pathways
Biosynthesis of secondary metabolites (map01110); isopentenyl diphosphate biosynthesis via DXP pathway; Terpenoid backbone biosynthesis (map00900)

Associated metabolites
2-C-Methyl-D-erythritol

Gene Ontology
Biological process: terpenoid biosynthetic process; isopentenyl diphosphate biosynthetic process, methylerythritol 4-phosphate pathway
Molecular function: metal ion binding; 2-C-methyl-D-erythritol 4-phosphate cytidylyltransferase activity; 2-C-methyl-D-erythritol 2,4-cyclodiphosphate synthase activity

References
PMID 17827295

Protein: Bifunctional enzyme IspD/IspF (gene ISPDF, UniProt Q0BTD5, HMDBP12229)